Caption: Transition from AR signaling-dependent to PI3K-AKT-mTOR pathway-dependent in PCa. PCa as a localized disease and at the early stage of metastatic disease is androgen- and castration-sensitive. The tumor at these stages strongly relies on systemic/circulating androgens for activating AR signaling to stimulate growth and progression (left panel). This makes it easy to suppress the tumor with therapeutic approaches that target androgen synthesis and AR signaling. However, after a certain period of time, the tumor will eventually develop a resistant stage called castration-resistance (middle panel). At this stage, ADT and the first generation of AR antagonists are not any more effective due to several hypothesized reasons, including intratumoral androgen synthesis, amplification of AR, activation of ligand-independent genomic AR signaling (e.g., via PI3K-AKT-mTOR), etc. These mechanisms suggest that the tumor at this stage still relies on AR signaling, although via adaptive responses, but could still be treated with second generation AR antagonists. Notably, bipolar androgen therapy (BAT) with cycling treatment of ADT and supraphysiological androgen levels seems to be also effective. Again, after a period of time, the tumor will become resistant to AR antagonist (right panel). Presumably, the therapeutic pressure by AR antagonists will selectively lead to the accumulation of PCa cells that no longer express AR or at least express mutated AR/AR splice variants (e.g., ARv7) lacking ligand binding domain. This makes the tumor insensitive to AR antagonists and BAT. Independent of AR, the tumor at this stage fully relies on hyperactivation of multiple cellular signaling cascades such as PI3K-AKT-mTOR and signaling of other nuclear hormone receptors (e.g., GR, PR, and ER). Along with more advance stages of the disease, an aggressiveness of the PCa is enhancing, whereas the survival of the PCa patient is reducing. AKT, protein kinase B; AR, androgen receptor; ARE, androgen response element; ARv7, androgen receptor splice variant 7; ER, estrogen receptor; GPCR, G-protein-coupled receptor; GR, glucocorticoid receptor; HRE, hormone response element; mCSPCa, metastatic castration-sensitive prostate cancer; mCRPCa, metastatic castration-resistant prostate cancer; P, phosphorylation; PI3K, phosphatidylinositol-3-kinase; PR, progesterone receptor; RTK, receptor tyrosine kinase.
Paper: Role of PI3K-AKT-mTOR Pathway as a Pro-Survival Signaling and Resistance-Mediating Mechanism to Therapy of Prostate Cancer. Thanakorn Pungsrinont, et al. Int J Mol Sci. 2021 Oct;22(20):11088. PMC8538152, F2
Pathway figure: PI3K-AKT-mTOR Pathway as a Pro-Survival Signaling and Resistance-Mediating Mechanism to Therapy of Prostate Cancer
